# Fc gamma receptor IIIa
Class: protein
Family: CD molecules; Immunoglobulin like domain containing proteins
Genes: human FCGR3A; mouse Fcgr4; rat Fcgr3a

Ligands:
- AFM13 (antibody, binding, selective; pKd 9.1-9.4; human; PMID 24670809)
- bemarituzumab (antibody, binding; pKd 8.0; human; PMID 32965540)